Organism: Homo sapiens
Source: NetPath pathway

Members (236):
- ADD1, ADD2, ADD3, ADGRG6, AGFG1, AHCTF1, AKAP13, AKT1, APEX1, APPL1, ARHGAP21, ATF2, ATF7, ATRX, BRD4, BTK, CAD, CALM2, CALM3, CAMSAP1, CD84, CDCA8, CDV3, CEP135, CHCHD3, CHD8, CHEK1, CIC, CLASP2, CLPTM1L, CRAMP1, CRLF2, CRTC2, CSF2RB, CSNK1D, CTNND1, DAG1, DAPP1, DBNL, DDX55, DIDO1, DLG1, DNAH7, DNER, DOCK10, DOCK2, DOCK5, DOK2, EDC4, EEF2
- EIF2S2, EIF4E, EIF4EBP1, EPRS1, ETV3, FAM120A, FAM120A2P, FAP, FCER1G, FES, FLCN, FOXO3, FYN, GAB2, GATAD2B, GPSM3, HCFC1, HCK, HEMGN, HPD, HPSE2, HSH2D, HSP90AA1, ICAM2, IL7R, INPPL1, IRF2BPL, IRS2, ITGB3, ITSN2, JAK1, JAK2, JPT2, JUNB, KDM3B, KNL1, LARP4B, LBP, LCK, LCP1, LDLRAP1, LMNA, LMNB1, LPP, LRRFIP1, LSM11, LYN, MADD, MAP2K1, MAP2K2
- MAPK1, MAPK10, MAPK12, MAPK14, MAPK3, MAPK8, MAPK9, MAVS, MDC1, MED24, MICALL1, MINDY1, MKI67, MPRIP, MTDH, MTMR10, MTOR, NAGLU, NAV1, NCAPD2, NCOA3, NEDD4L, NFKB1, NFKB2, NFKBIA, NSD3, NSDHL, NUMA1, NUP153, OPTN, OXTR, PABPC1, PAG1, PAK1IP1, PANK1, PCNP, PDLIM5, PDS5A, PHF14, PHLDB1, PI4K2A, PICALM, PIK3CA, PIN4, PLEC, PLEK, POLDIP3, POLR1G, PPFIA1, PPP1R11
- PPP1R12A, PPP1R12B, PPP1R12C, PRKCA, PSPC1, PTPN11, PTPN18, PTPN6, PTPN7, PUF60, PUM1, PXN, RBM39, RBM7, RELA, RELB, RFC1, RGS18, RLIM, RNF168, RPAP1, RPL4, RPL7, RPS20, RPS6, RPS6KB2, SCAF11, SCRIB, SEL1L3, SEMA4B, SEPTIN1, SEPTIN2, SERBP1, SF3B2, SHANK3, SHC1, SIN3A, SKAP2, SNAPIN, SOS1, SP110, SPOPL, SPRED1, SPTAN1, SRC, SRRM2, SRSF11, STAMBPL1, STAT1, STAT3
- STAT4, STAT5A, STAT5B, STAT6, STK10, STMN1, SUB1, SUPT3H, TAGLN2, TAGLN3, TBC1D1, TEC, TEX2, TFEB, THOC5, TJAP1, TLN1, TMEM41B, TMEM63A, TNNI2, TNPO3, TPD52L2, TSGA10, TSLP, UBE2O, USH2A, VASP, WDR33, WDR36, WIPF1, WIZ, XDH, XKRX, YES1, ZC3HAV1, ZZEF1

Category: Thymic stromal lymphopoietin (TSLP)